microRNA: hsa-miR-4700-3p
Species: Homo sapiens
Database: miRTarBase
Content: experimentally tested microRNA to target interactions; genes are those of the organism named

Weak evidence from HITS-CLIP, PMID 19536157 (2):
BTBD9, TRIM35

Weak evidence from HITS-CLIP, PMID 23313552 (8):
EPHX2, GTF2IRD2, GTF2IRD2B, HMGN1, LDHD, MANEAL, MAU2, ZNF446

Weak evidence from HITS-CLIP, PMID 23824327 (9):
- SASH1 (SAM and SH3 domain containing 1)
- KIAA1549 (KIAA1549)
- CHD1 (chromodomain helicase DNA binding protein 1)
- PKHD1 (PKHD1 ciliary IPT domain containing fibrocystin/polyductin)
- SPATA13 (spermatogenesis associated 13)
- NFATC2 (nuclear factor of activated T cells 2)
- WNK1 (WNK lysine deficient protein kinase 1)
- KBTBD11 (kelch repeat and BTB domain containing 11)
- KPNA4 (karyopherin subunit alpha 4)

Weak evidence from HITS-CLIP, PMID 24906430 (1):
BICD2

Weak evidence from HITS-CLIP, PMID 28735896 (1):
- NCK2 (NCK adaptor protein 2)

Weak evidence from PAR-CLIP, PMID 20371350 (5):
YTHDF1, CDK2AP2, RAMAC, KANSL1, KSR2

Weak evidence from PAR-CLIP, PMID 21572407 (6):
- CDKN1B (cyclin dependent kinase inhibitor 1B)
- HDDC2 (HD domain containing 2)
- KLHDC10 (kelch domain containing 10)
- REEP3 (receptor accessory protein 3)
- RNF146 (ring finger protein 146)
- RRM2 (ribonucleotide reductase regulatory subunit M2)

Weak evidence from PAR-CLIP, PMID 22012620 (2):
MIB1 ORMDL3

Weak evidence from PAR-CLIP, PMID 22100165 (2):
- CMTM4 (CKLF like MARVEL transmembrane domain containing 4)
- SMC3 (structural maintenance of chromosomes 3)

Weak evidence from PAR-CLIP, PMID 22291592 (1):
HOXC8

Weak evidence from PAR-CLIP, PMID 23446348 (10):
- KCNMB1 (potassium calcium-activated channel subfamily M regulatory beta subunit 1)
- MS4A4A (membrane spanning 4-domains A4A)
- CERT1 (ceramide transporter 1)
- UBE2K (ubiquitin conjugating enzyme E2 K)
- MINDY1 (MINDY lysine 48 deubiquitinase 1)
- ABCB11 (ATP binding cassette subfamily B member 11)
- DNAAF10 (dynein axonemal assembly factor 10)
- SAV1 (salvador family WW domain containing protein 1)
- CEP89 (centrosomal protein 89)
- TUSC1 (tumor suppressor candidate 1)

Weak evidence from PAR-CLIP, PMID 23592263 (15):
- MORF4L2 (mortality factor 4 like 2)
- HIC2 (HIC ZBTB transcriptional repressor 2)
- MRRF (mitochondrial ribosome recycling factor)
- BZW1 (basic leucine zipper and W2 domains 1)
- TRIM28 (tripartite motif containing 28)
- GRSF1 (G-rich RNA sequence binding factor 1)
- SCAMP1 (secretory carrier membrane protein 1)
- CBX7 (chromobox 7)
- CAND1 (cullin associated and neddylation dissociated 1)
- TMED5 (transmembrane p24 trafficking protein 5)
- NUFIP2 (nuclear FMR1 interacting protein 2)
- DDI2 (DDI proteasomal shuttling factor 2)
- SKIL (SKI like proto-oncogene)
- VCL (vinculin)
- GIGYF1 (GRB10 interacting GYF protein 1)

Weak evidence from PAR-CLIP, PMID 24398324 (4):
TXNIP, ACER2, SRRT, CAB39

Weak evidence from PAR-CLIP, PMID 26701625 (7):
CDKN1A, FOXO6, ISY1-RAB43, RAB43, SLC7A5, SURF4, TNFAIP1

Weak evidence from PAR-CLIP, PMID 27292025 (8):
- CARM1 (coactivator associated arginine methyltransferase 1)
- ERN1 (endoplasmic reticulum to nucleus signaling 1)
- IFITM3 (interferon induced transmembrane protein 3)
- KDM6B (lysine demethylase 6B)
- NAA10 (N-alpha-acetyltransferase 10, NatA catalytic subunit)
- PIP4P1 (phosphatidylinositol-4,5-bisphosphate 4-phosphatase 1)
- RAP2C (RAP2C, member of RAS oncogene family)
- TACC2 (transforming acidic coiled-coil containing protein 2)
